MNXR186285: 3-oxo-C86-trans-methoxy-mycolate reductase

Reaction: a C86-trans-methoxy-mycolate-[pks13] + Acceptor = a reduced two electron carrier
Not balanced or not checked.
Compounds:
- a C86-trans-methoxy-mycolate-[pks13] (MNXM10861; metacycM:C86-trans-methoxy-mycolate-pks13), C86H169O3*, charge 0, SMILES [*]C(=O)C(CCCCCCCCCCCCCCCCCCCCCCCCCC)[C@H](O)CCCCCCCCCCCCCCCC1CC1C(C)CCCCCCCCCCCCCCCC(OC)C(C)CCCCCCCCCCCCCCCCCC
- Acceptor (MNXM8975; keggC:C00028)
- a reduced two electron carrier (MNXM36; metacycM:Donor-H2), H4*, charge 0, SMILES [H][*]([H])([H])[H]

The same reaction in each source database:
- ModelSEED rxn45403 (3-oxo-C86-trans-methoxy-mycolate reductase): Acceptor + C86-trans-methoxy-mycolate-pks13 = Donor-H2
